Chorismate biosynthesis in Mycobacterium avium (strain 104)

Class: Metabolic intermediate biosynthesis

Sub-pathway: chorismate from D-erythrose 4-phosphate and phosphoenolpyruvate
Step 3 of 7: 3-dehydroquinate dehydratase, gene aroQ (MAV_3413), UniProt A0QI58, EC 4.2.1.10
  3-dehydroquinate = 3-dehydroshikimate + H2O [RHEA:21096]
  Function: Catalyzes a trans-dehydration via an enolate intermediate.
  Evidence for the pathway: by sequence model
Step 5 of 7: Shikimate kinase, gene aroK (MAV_3416), UniProt A0QI60, EC 2.7.1.71
  shikimate + ATP = 3-phosphoshikimate + ADP + H(+) [RHEA:13121]
  Cofactors: Mg(2+)
  Location: Cytoplasm
  Function: Catalyzes the specific phosphorylation of the 3-hydroxyl group of shikimic acid using ATP as a cosubstrate.
  Evidence for the pathway: by sequence model
Step 7 of 7: Chorismate synthase, gene aroC (MAV_3417), UniProt A0QI61, EC 4.2.3.5
  5-O-(1-carboxyvinyl)-3-phosphoshikimate = chorismate + phosphate [RHEA:21020]
  Cofactors: FMNH2
  Function: Catalyzes the anti-1,4-elimination of the C-3 phosphate and the C-6 proR hydrogen from 5-enolpyruvylshikimate-3-phosphate (EPSP) to yield chorismate, which is the branch point compound that serves as the starting substrate for the three terminal pathways of aromatic amino acid biosynthesis. This reaction introduces a second double bond into the aromatic ring system.
  Evidence for the pathway: by sequence model
